Melilotate (cpd00882) in ModelSEED biochemistry

formula C9H9O3, charge -1, mass 165.0; SMILES O=C([O-])CCc1ccccc1O; InChIKey CJBDUOMQLFKVQC-UHFFFAOYSA-M

Synonyms: 2-Hydroxyphenylpropanoate; 3-(2-Hydroxyphenyl) propionate; 3-(2-Hydroxyphenyl)propanoate; 3-(2-Hydroxyphenyl)propionate; 3-(2-Hydroxyphenyl)propionic acid; 3-(2-hydroxyphenyl)propanoate; 3-(o-Hydroxyphenyl) propionic acid

KEGG C01198; MetaCyc MELILOTATE; ChEBI 46957

Formed in:
- H2O + Dihydrocoumarin => H+ + Melilotate (rxn02621, EC 3.1.1.35)
- NADH + H+ + trans-2-Hydroxycinnamate => NAD + Melilotate (rxn02633, EC 1.3.1.11)
- Phenylpropanoate => Melilotate (rxn03350)
Consumed in:
- NADH + O2 + H+ + Melilotate => H2O + NAD + 2,3-Dihydroxyphenylpropanoate (rxn02416, EC 1.14.13.4)
- 2 H2O + ATP + NAD + CoA + FAD + Melilotate <=> NADH + PPi + AMP + Acetyl-CoA + 2 H+ + SALC + FADH2 (rxn03826)
- ATP + NAD + CoA + FAD + Melilotate => NADH + PPi + AMP + Acetyl-CoA + H+ + SALC + FADH2 (rxn06930)
- NAD + Melilotate <=> NADH + H+ + 2-Coumarate (rxn14383)